1-hexadecanoyl-2-(9Z-octadecenoyl)glycerol (cpd40606) in ModelSEED biochemistry

formula C37H70O5, charge 0; SMILES CCCCCCCC/C=C\CCCCCCCC(=O)OC(CO)COC(=O)CCCCCCCCCCCCCCC; InChIKey YEJYLHKQOBOSCP-ZCXUNETKSA-N

Synonyms: 1(3)-palmitoyl-2-oleoylglycerol; 1-(hexadecanoyloxy)-3-hydroxypropan-2-yl (9Z)-octadec-9-enoate

ChEBI 75585

Formed in:
- Oleoyl-CoA + 1-hexadecanoylglycerol <=> CoA + 1-hexadecanoyl-2-(9Z-octadecenoyl)glycerol (rxn50761)
- H2O + 1,3-dihexadecanoyl-2-(9Z-octadecenoyl)glycerol => H+ + Palmitate + 1-hexadecanoyl-2-(9Z-octadecenoyl)glycerol (rxn51289)